Organism: Aspergillus nidulans FGSC A4
Core enzymes: NR-PKS

Genes, in cluster order
- troA (ANIA_07893; XP_681162.2): Fe(II)-dependent dioxygenase TroA
- ANIA_07894 (XP_681163.2): YciI-like protein ANIA_07894
- ANIA_07895 (XP_681164.2): medium-chain dehydrogenase/reductase ANIA_07895
- dbaA (ANIA_07896; CBF73479.1): transcription factor DbaA
- dbaB (ANIA_07897; CBF73480.1): FAD-dependent monooxygenase DbaB
- dbaC (ANIA_11584; CBF73482.1): hypothetical protein DbaC
- dbaD (ANIA_07898; CBF73484.1): major facilitator superfamily transporter DbaD
- dbaE (ANIA_07899; CBF73486.1): esterase DbaE
- dbaF (ANIA_07900; CBF73488.1): FAD-linked oxidoreductase DbaF
- dbaG (ANIA_07901; CBF73490.1): transcription factor DbaG
- dbaH (ANIA_07902; CBF73492.1): FAD-dependent monooxygenase DbaH
- dbaI (ANIA_07903; CBF73494.1): polyketide synthase DbaI

References: PMID 23001671, PMID 37744088, doi:10.1128/AEM.01808-12

The cluster makes antibiotic C (FunBGCs FBGC00205).